Drug: Tobevibart (USAN/INN)
KEGG drug D12631

Properties:
* Formula: C6356H9846N1698O1988S42
* Exact mass: 143112.9822
* Mol weight: 143201.18
* Type: Peptide Monoclonal antibody
* Sequence: (Heavy chain) ELQLVESGGG WVQPGGSQRL SCAASGRIFR SFYMSWVRQA PGKGLEWVAT INQDGSEKLY VDSVKGRFTI SRDNAKNSLF LQMNNLRVED TAVYYCAAWS GNSGGMDVWG QGTTVSVSSA STKGPSVFPL APSSKSTSGG TAALGCLVKD YFPEPVTVSW NSGALTSGVH TFPAVLQSSG LYSLSSVVTV PSSSLGTQTY ICNVNHKPSN TKVDKKVEPK SCDKTHTCPP CPAPELLAGP SVFLFPPKPK DTLMISRTPE VTCVVVDVSH EDPEVKFNWY VDGVEVHNAK TKPREEQYNS TYRVVSVLTV LHQDWLNGKE YKCKVSNKAL PLPEEKTISK AKGQPREPQV YTLPPSRDEL TKNQVSLTCL VKGFYPSDIA VEWESNGQPE NNYKTTPPVL DSDGSFFLYS KLTVDKSRWQ QGNVFSCSVL HEALHSHYTQ KSLSLSPGK (Light chain) SYELTQPPSV SVSPGQTVSI PCSGDKLGNK NVAWFQHKPG QSPVLVIYEV KYRPSGIPER FSGSNSGNTA TLTISGTQAM DEAAYFCQTF DSTTVVFGGG TRLTVLGQPK AAPSVTLFPP SSEELQANKA TLVCLISDFY PGAVTVAWKA DSSPVKAGVE TTTPSKQSNN KYAASSYLSL TPEQWKSHRS YSCQVTHEGS TVEKTVAPTE CS (Disulfide bridge: H22-H96, H146-H202, H222-L211, H228-H'228, H231-H'231, H263-H323, H369-H427, H'22-H'96, H'146-H'202, H'222-L'211, H'263-H'323, H'369-H'427, L22-L87, L134-L193, L'22-L'87, L'134-L'193)

Efficacy:
* Antiviral

Targets:
* HBV surface antigen

Pathways of the targets:
* Viral genome structure (ko03230)
* Hepatitis B (ko05161)

Classification:
* Antimicrobials > Antivirals > Entry, fusion or uncoating inhibitor > Hepatitis virus antigen

Comment:
* Treatment of chronic HBV infection and chronic HBV and HDV coinfection

Cross-references:
* CAS: 2645440-65-7
* PubChem: 497621044
